Caption: Schematic diagram of the cold-responsive molecular networks in Arabidopsis (A) and maize (B). The eight green dashed arrows that point to (A) from (B) indicate that the maize genes were functionally verified in transgenic Arabidopsis plants. The orange dashed arrows in (B) indicate that the maize genes were functionally studied in tobacco. The blue dashed arrow in (B) indicates that the Arabidopsis gene AtICE1 was transformed into forage maize. The colored ellipses represent molecular elements that belong to the ICE-CBF-COR pathway. Small dots represent osmotic substances. Brackets encompass genes with the same induction level. Straight and dashed arrows represent positive regulation, whereas lines ending with a bar represent negative regulation. At, Arabidopsis thaliana L.; Zm, Zea mays L.; Zmm, Zea mays ssp. mexicana L.; Nt: Nicotiana tabacum L.; CAMTA, Calmodulin-binding transcription activator; ZAT, Zinc-finger transcription factor; HSFC, Heat shock transcription factor C; JAZ, Jasmonate ZIM-domain; DREB, Dehydration responsive element binding factor; LTI, Low temperature induced; KIN, Cold inducible; MPK, Mitogen-activated protein kinase; SEC14P, Sec14-like protein; RR, Response regulator; DBP, Dehydration responsive element binding protein; CesA, Cellulose synthase; MKK, Mitogen-activated protein kinase kinase; ERD, Early response to dehydration; JA, Jasmonic acid; ABA, abscisic acid; SA, Salicylic acid; BL, Brassinolide.
Paper: Recent Advances in the Analysis of Cold Tolerance in Maize. Xuemei Zhou, et al. Front Plant Sci. 2022;13:866034. PMC9039722, F1
Pathway figure: Recent Advances in the Analysis of Cold Tolerance in Maize
